# [NiFe] hydrogenase diaphorase moiety large subunit
KEGG ortholog K18005
Symbol: hoxF
EC: 1.12.1.2

[Functional classification]
- KEGG Orthology (KO) > Not Included in Pathway or Brite > Unclassified: metabolism > Enzymes with EC numbers
- Enzymes > 1. Oxidoreductases > 1.12  Acting on hydrogen as donor > 1.12.1  With NAD+ or NADP+ as acceptor > 1.12.1.2  hydrogen dehydrogenase

[Cross-references]
- GO: 0047985

[References]
- Schneider K and Schlegel HG. Purification and properties of soluble hydrogenase from Alcaligenes eutrophus H 16. Biochim Biophys Acta 452:66-80 (1976) PMID:186126
- Schwartz E et al. Complete nucleotide sequence of pHG1: a Ralstonia eutropha H16 megaplasmid encoding key enzymes of H(2)-based ithoautotrophy and anaerobiosis. J Mol Biol 332:369-83 (2003) doi:10.1016/S0022-2836(03)00894-5
- Tran-Betcke A et al. Cloning and nucleotide sequences of the genes for the subunits of NAD-reducing hydrogenase of Alcaligenes eutrophus H16. J Bacteriol 172:2920-9 (1990) PMID:2188945
